Organism: Paracidovorax citrulli (strain AAC00-1) (Acidovorax citrulli)

Member: 7-cyano-7-deazaguanine synthase, gene queC (Aave_0139), UniProt A1TIG3, EC 6.3.4.20
  7-carboxy-7-carbaguanine + NH4(+) + 2 ATP => 7-cyano-7-carbaguanine + 2 AMP + 2 diphosphate + 2 H(+) [RHEA:27982]
  7-carboxy-7-carbaguanine + ATP + H(+) => 7-carboxyadenylyl-7-carbaguanine + diphosphate [RHEA:85175]
  7-carboxyadenylyl-7-carbaguanine + NH4(+) => 7-amido-7-carbaguanine + AMP + 2 H(+) [RHEA:85179]
  7-amido-7-carbaguanine + ATP => 7-iminomethyladenylyl-7-carbaguanine + diphosphate [RHEA:85183]
  7-iminomethyladenylyl-7-carbaguanine => 7-cyano-7-carbaguanine + AMP + H(+) [RHEA:85187]
  Cofactors: Zn(2+)
  Evidence for the pathway: by sequence model

Pathway: 7-cyano-7-deazaguanine biosynthesis (purine metabolism) in Paracidovorax citrulli (strain AAC00-1) (Acidovorax citrulli).
